Transforming Growth Factor-Beta Signaling in Cancer-Induced Cachexia: From Molecular Pathways to the Clinics
Transforming Growth Factor-Beta Signaling in Cancer-Induced Cachexia: From Molecular Pathways to the Clinics. Rita Balsano, et al. Cells. 2022 Sep;11(17):2671. PMC9454487, F1

TGF-β signaling and its main roles in cancer progression and in cachexia: Canonical SMAD-dependent pathway: in proximal and distal skeletal muscles, SMAD3 signaling pathway results in the oxidation and nitrosylation of ryanodine receptor 1 (RyR1), which, in turn, reduces Ca2+ channels in the sarcoplasmic reticulum and causes muscle weakness; furthermore, SMAD3 induces the transcription of Nox4 gene increasing the production of ROS that oxidize RyR1. Non-canonical JNK/p38 MAPK signaling pathway affects EMT in many tissues promoting cancer growth; c. TGF-β/SMAD3 pathway leads to an increase in fibrosis in the subcutaneous adipose tissue.

Text mining of the figure suggests these Homo sapiens genes: SMAD2, SMAD3, RYR1, NOX4
